Organism: Homo sapiens
EC: 6.3.2.11
General function: Involved in catalytic activity
Specific function: Catalyzes the synthesis of carnosine and homocarnosine. Carnosine is synthesized more efficiently than homocarnosine.
Domains: ATP-grasp_3 (PF02655)

## Reactions
reaction R00910 (experimental data)
reaction R00912 (experimental data)
reaction R01164 (experimental data)
reaction R01991 (experimental data)
reaction R03286 (experimental data)

## Associated metabolites
Manganese; Adenosine triphosphate; L-Histidine; beta-Alanine; ADP; Phosphate; Carnosine; L-Lysine; Adenosine monophosphate; Pyrophosphate; beta-Alanyl-L-lysine; L-Arginine; beta-Alanyl-L-arginine; gamma-Aminobutyric acid; Homocarnosine; 3-Methylhistidine; Anserine

## Pathways
Arginine and proline metabolism (map00330); beta-Alanine metabolism (map00410); Histidine metabolism (SMP00044); Histidine metabolism (map00340); Histidinemia (SMP00191)

## Gene Ontology
Biological process: carnosine biosynthetic process
Function: binding; catalytic activity; nucleoside binding; purine nucleoside binding; adenyl nucleotide binding; adenyl ribonucleotide binding; atp binding
Molecular function: metal ion binding; ATP binding; ATPase activity; carnosine synthase activity

## References
PMID 14702039, PMID 15489334, PMID 16554811, PMID 10718198, PMID 20097752

Protein: Carnosine synthase 1 (gene CARNS1, UniProt A5YM72, HMDBP08844, locus 11q13.2); also called ATP-grasp domain-containing protein 1